A KEGG ortholog group

[Pathways]
Cytokine-cytokine receptor interaction (map04060)
Ovarian steroidogenesis (map04913)

[Diseases]
Ovarian dysgenesis (H00599)
Premature ovarian failure (H00627)

[Functional classification]
KEGG Orthology (KO) > Brite Hierarchies > Protein families: signaling and cellular processes > Cytokines and neuropeptides
Cytokines and neuropeptides > Cytokines > Transforming growth factors (RSTK binding)

This ortholog is bone morphogenetic protein 15.
KEGG ortholog K05498
Symbol: BMP15, GDF9B

[Genes in model organisms]
Homo sapiens (human): BMP15
Mus musculus (house mouse): Bmp15
Rattus norvegicus (rat): Bmp15
Danio rerio (zebrafish): bmp15

[References]
Laissue P et al. Mutations and sequence variants in GDF9 and BMP15 in patients with premature ovarian failure. Eur J Endocrinol 154:739-44 (2006) doi:10.1530/eje.1.02135
Aaltonen J et al. Human growth differentiation factor 9 (GDF-9) and its novel homolog GDF-9B are expressed in oocytes during early folliculogenesis. J Clin Endocrinol Metab 84:2744-50 (1999) doi:10.1210/jcem.84.8.5921
